Thrb (MGI:MGI:98743)
GO-CAM causal activity model. Organism: Mus musculus.

Annotated activities:
- Thrb has DNA-binding transcription factor activity [PMID 9927422]
- Thrb has chromatin DNA binding [PMID 17952069]
- Thrb has chromatin binding [PMID 22079090]
- Thrb acts causally upstream of or within animal organ morphogenesis [PMID 9927422]
- Thrb acts causally upstream of or within regulation of transcription by RNA polymerase II [PMID 19052228]
- Thrb acts causally upstream of or within sensory perception of sound [PMID 8673137]
- Thrb acts causally upstream of or within negative regulation of female receptivity [PMID 10769387]
- Thrb acts causally upstream of or within type I pneumocyte differentiation (occurs in lung) [PMID 22001906]
- Thrb acts causally upstream of or within negative regulation of transcription by RNA polymerase II [PMID 7566114]
- Thrb acts causally upstream of or within female courtship behavior [PMID 10769387]
- Thrb acts causally upstream of or within regulation of heart contraction [PMID 9832432]
- Thrb acts causally upstream of or within regulation of DNA-templated transcription [PMID 9927422]
- Thrb acts causally upstream of or within negative regulation of DNA-templated transcription [PMID 15062575]
- Thrb acts causally upstream of or within positive regulation of transcription by RNA polymerase II (input Opn1mw) [PMID 12407160]
- Thrb has nuclear receptor activity [PMID 9832432]
- Thrb has protein binding; input Ncor1 [PMID 19052228]
- Thrb has protein binding; input Pik3r1 [PMID 17606624]
- Thrb has protein binding; input C1d [PMID 9405624]
- Thrb has protein binding; input Irf8 [PMID 25331958]
Other statements:
- Thrb (located in nucleus) [PMID 9832432]